Phospholipid metabolism in Halothermothrix orenii (strain H 168 / OCM 544 / DSM 9562)

Class: Lipid metabolism

Member: Phosphate acyltransferase, gene plsX (Hore_10250), UniProt B8CWW2, EC 2.3.1.274
  a fatty acyl-[ACP] + phosphate = an acyl phosphate + holo-[ACP] [RHEA:42292]
  Location: Cytoplasm
  Evidence for the pathway: by sequence model
